# CDC42
Type: protein
Organism: Homo sapiens
Identifier: P60953
Protein name: Cell division control protein 42 homolog

Curated causal relations that act on it:
- BNIP2 (BCL2/adenovirus E1B 19 kDa protein-interacting protein 2) up-regulates the activity of CDC42 by binding.
  Evidence (PMID 18678706; Homo sapiens, myoblast): Cdo-bnip-2-cdc42 complex stimulates cdc42 activation which in turn promotes p38 alpha/beta activity and cell differentiation.
- GNAI1 (Guanine nucleotide-binding protein G(i) subunit alpha-1) up-regulates the activity of CDC42 by binding.
  Evidence (PMID 11099498; Mus musculus, NIH-3T3 cell): These findings indicate that both G alpha(i) and G beta gamma stimulate Rac and Cdc42 pathways with lysophosphatidic acid-induced cell spreading on fibronectin
- ITSN1 (Intersectin-1) up-regulates CDC42 by binding.
  Evidence (PMID 15824104; Homo sapiens): Full-length intersectin-l exhibited little ability to stimulate nucleotide exchange on cdc42
- RAP1GDS1 (Rap1 GTPase-GDP dissociation stimulator 1) up-regulates CDC42 by binding.
  Evidence (PMID 21242305; Homo sapiens): Smggds has been previously shown to activate a wide variety of small gtpases, including the ras family members rap1a, rap1b, and k-ras, as well as the rho family members cdc42, rac1, rac2, rhoa, and rhob
- OPHN1 (Oligophrenin-1) up-regulates the activity of CDC42 as a GTPase-activating protein.
  Evidence (PMID 12932438; Homo sapiens, neuron): OPHN-1 colocalized with the actin cytoskeleton in neuronal and glial cells. We have previously shown that OPHN1 stimulates GTPases activity of RhoA, Cdc42, and Rac1 in vitro
- ARHGEF10 (Rho guanine nucleotide exchange factor 10) up-regulates the activity of CDC42 as a guanine nucleotide exchange factor.
  Evidence (PMID 32203420; Homo sapiens, HEK-293 cell): We therefore developed a screening-compatible live-cell imaging assay, using FRET-based biosensors for the prototype GTPases RHOA, RAC1 and CDC4215,19,20 (Extended Data Fig. 2 and Supplementary Note 1) We found catalytic activities for 45/75 RhoGEFs and 48/63 RhoGAPs  Our data thus not only reveal extensive promiscuity among regulators, but also that the inactivating RhoGAPs are less selective than the activating RhoGEFs (p-value=0.02)(Supplementary Table 2).
- ARHGEF15 (Rho guanine nucleotide exchange factor 15) up-regulates the activity of CDC42 as a guanine nucleotide exchange factor.
  Evidence (PMID 32203420; Homo sapiens, HEK-293 cell): We therefore developed a screening-compatible live-cell imaging assay, using FRET-based biosensors for the prototype GTPases RHOA, RAC1 and CDC4215,19,20 (Extended Data Fig. 2 and Supplementary Note 1) We found catalytic activities for 45/75 RhoGEFs and 48/63 RhoGAPs  Our data thus not only reveal extensive promiscuity among regulators, but also that the inactivating RhoGAPs are less selective than the activating RhoGEFs (p-value=0.02)(Supplementary Table 2).
- ARHGEF25 (Rho guanine nucleotide exchange factor 25) up-regulates CDC42 as a guanine nucleotide exchange factor.
  Evidence (PMID 16314529; Mus musculus, C2C12 cell, myoblast): Exogenous expression of geft promotes myogenesis of c2c12 cells via activation of rhoa, rac1, and cdc42 and their downstream effector proteins, while a dominant negative mutant of geft inhibits this process.
- ARHGEF26 (Rho guanine nucleotide exchange factor 26) up-regulates the activity of CDC42 as a guanine nucleotide exchange factor.
  Evidence (PMID 32203420; Homo sapiens, HEK-293 cell): We therefore developed a screening-compatible live-cell imaging assay, using FRET-based biosensors for the prototype GTPases RHOA, RAC1 and CDC4215,19,20 (Extended Data Fig. 2 and Supplementary Note 1) We found catalytic activities for 45/75 RhoGEFs and 48/63 RhoGAPs  Our data thus not only reveal extensive promiscuity among regulators, but also that the inactivating RhoGAPs are less selective than the activating RhoGEFs (p-value=0.02)(Supplementary Table 2).
- ARHGEF4 (Rho guanine nucleotide exchange factor 4) up-regulates the activity of CDC42 as a guanine nucleotide exchange factor.
  Evidence (PMID 32203420; Homo sapiens, HEK-293 cell): We therefore developed a screening-compatible live-cell imaging assay, using FRET-based biosensors for the prototype GTPases RHOA, RAC1 and CDC4215,19,20 (Extended Data Fig. 2 and Supplementary Note 1) We found catalytic activities for 45/75 RhoGEFs and 48/63 RhoGAPs  Our data thus not only reveal extensive promiscuity among regulators, but also that the inactivating RhoGAPs are less selective than the activating RhoGEFs (p-value=0.02)(Supplementary Table 2).
- ARHGEF9 (Rho guanine nucleotide exchange factor 9) up-regulates the activity of CDC42 as a guanine nucleotide exchange factor.
  Evidence (PMID 32203420; Homo sapiens, HEK-293 cell): We therefore developed a screening-compatible live-cell imaging assay, using FRET-based biosensors for the prototype GTPases RHOA, RAC1 and CDC4215,19,20 (Extended Data Fig. 2 and Supplementary Note 1) We found catalytic activities for 45/75 RhoGEFs and 48/63 RhoGAPs  Our data thus not only reveal extensive promiscuity among regulators, but also that the inactivating RhoGAPs are less selective than the activating RhoGEFs (p-value=0.02)(Supplementary Table 2).
- DEF6 (Differentially expressed in FDCP 6 homolog) up-regulates the activity of CDC42 as a guanine nucleotide exchange factor.
  Evidence (PMID 18976935; Homo sapiens): Furthermore, membrane targeting of the SLAT Dbl-homology (catalytic) domain was sufficient to trigger TCR-mediated NFAT activation and Th1 and Th2 differentiation in a Cdc42-dependent manner.
- DNMBP (Dynamin-binding protein) up-regulates the activity of CDC42 as a guanine nucleotide exchange factor.
  Evidence (PMID 32203420; Homo sapiens, HEK-293 cell): We therefore developed a screening-compatible live-cell imaging assay, using FRET-based biosensors for the prototype GTPases RHOA, RAC1 and CDC4215,19,20 (Extended Data Fig. 2 and Supplementary Note 1) We found catalytic activities for 45/75 RhoGEFs and 48/63 RhoGAPs  Our data thus not only reveal extensive promiscuity among regulators, but also that the inactivating RhoGAPs are less selective than the activating RhoGEFs (p-value=0.02)(Supplementary Table 2).
- DOCK6 (Dedicator of cytokinesis protein 6) up-regulates the activity of CDC42 as a guanine nucleotide exchange factor.
  Evidence (PMID 23462102): Dock6 is a guanine nucleotide exchange factor (GEF) that activates the Rho family guanosine triphosphatases Rac1 and Cdc42 to regulate the actin cytoskeleton.
- DOCK7 (Dedicator of cytokinesis protein 7) up-regulates the activity of CDC42 as a guanine nucleotide exchange factor.
  Evidence (PMID 29187380; Mus musculus, blood platelet): As a GEF, Dock7 exchanges GDP for GTP on Cdc42 and Rac1, causing their activation, followed by activation of downstream effectors, including the dephosphorylation (activation) of cofilin, a key regulator of actin turnover.
- DOCK8 (Dedicator of cytokinesis protein 8) up-regulates the activity of CDC42 as a guanine nucleotide exchange factor.
  Evidence (PMID 28028151): Recently, DOCK8 was identified as a guanine-nucleotide exchange factor (GEF) for Cdc42 activation and has been associated with human mental retardation.
- FGD1 (FYVE, RhoGEF and PH domain-containing protein 1) up-regulates the activity of CDC42 as a guanine nucleotide exchange factor.
  Evidence (PMID 32203420; Homo sapiens, HEK-293 cell): We therefore developed a screening-compatible live-cell imaging assay, using FRET-based biosensors for the prototype GTPases RHOA, RAC1 and CDC4215,19,20 (Extended Data Fig. 2 and Supplementary Note 1) We found catalytic activities for 45/75 RhoGEFs and 48/63 RhoGAPs  Our data thus not only reveal extensive promiscuity among regulators, but also that the inactivating RhoGAPs are less selective than the activating RhoGEFs (p-value=0.02)(Supplementary Table 2).
- FGD2 (FYVE, RhoGEF and PH domain-containing protein 2) up-regulates the activity of CDC42 as a guanine nucleotide exchange factor.
  Evidence (PMID 32203420; Homo sapiens, HEK-293 cell): We therefore developed a screening-compatible live-cell imaging assay, using FRET-based biosensors for the prototype GTPases RHOA, RAC1 and CDC4215,19,20 (Extended Data Fig. 2 and Supplementary Note 1) We found catalytic activities for 45/75 RhoGEFs and 48/63 RhoGAPs  Our data thus not only reveal extensive promiscuity among regulators, but also that the inactivating RhoGAPs are less selective than the activating RhoGEFs (p-value=0.02)(Supplementary Table 2).
- FGD3 (FYVE, RhoGEF and PH domain-containing protein 3) up-regulates the activity of CDC42 as a guanine nucleotide exchange factor.
  Evidence (PMID 32203420; Homo sapiens, HEK-293 cell): We therefore developed a screening-compatible live-cell imaging assay, using FRET-based biosensors for the prototype GTPases RHOA, RAC1 and CDC4215,19,20 (Extended Data Fig. 2 and Supplementary Note 1) We found catalytic activities for 45/75 RhoGEFs and 48/63 RhoGAPs  Our data thus not only reveal extensive promiscuity among regulators, but also that the inactivating RhoGAPs are less selective than the activating RhoGEFs (p-value=0.02)(Supplementary Table 2).
- FGD4 (FYVE, RhoGEF and PH domain-containing protein 4) up-regulates the activity of CDC42 as a guanine nucleotide exchange factor.
  Evidence (PMID 32203420; Homo sapiens, HEK-293 cell): We therefore developed a screening-compatible live-cell imaging assay, using FRET-based biosensors for the prototype GTPases RHOA, RAC1 and CDC4215,19,20 (Extended Data Fig. 2 and Supplementary Note 1) We found catalytic activities for 45/75 RhoGEFs and 48/63 RhoGAPs  Our data thus not only reveal extensive promiscuity among regulators, but also that the inactivating RhoGAPs are less selective than the activating RhoGEFs (p-value=0.02)(Supplementary Table 2).
- ITSN1 (Intersectin-1) up-regulates the activity of CDC42 as a guanine nucleotide exchange factor.
  Evidence (PMID 30540523; Homo sapiens, HeLa cell): Significantly, here we identify the long isoform of ITSN-1, which has Cdc42 GEF activity  We propose that GCC88 recruits ITSN-1-L to the TGN, which in turn activates Cdc42 at the trans-face of the Golgi (Figure 9A).
- MCF2 (Proto-oncogene DBL) up-regulates the activity of CDC42 as a guanine nucleotide exchange factor.
  Evidence (PMID 32203420; Homo sapiens, HEK-293 cell): We therefore developed a screening-compatible live-cell imaging assay, using FRET-based biosensors for the prototype GTPases RHOA, RAC1 and CDC4215,19,20 (Extended Data Fig. 2 and Supplementary Note 1) We found catalytic activities for 45/75 RhoGEFs and 48/63 RhoGAPs  Our data thus not only reveal extensive promiscuity among regulators, but also that the inactivating RhoGAPs are less selective than the activating RhoGEFs (p-value=0.02)(Supplementary Table 2).
- MCF2L (Guanine nucleotide exchange factor DBS) up-regulates the activity of CDC42 as a guanine nucleotide exchange factor.
  Evidence (PMID 32203420; Homo sapiens, HEK-293 cell): We therefore developed a screening-compatible live-cell imaging assay, using FRET-based biosensors for the prototype GTPases RHOA, RAC1 and CDC4215,19,20 (Extended Data Fig. 2 and Supplementary Note 1) We found catalytic activities for 45/75 RhoGEFs and 48/63 RhoGAPs  Our data thus not only reveal extensive promiscuity among regulators, but also that the inactivating RhoGAPs are less selective than the activating RhoGEFs (p-value=0.02)(Supplementary Table 2).
- PLEKHG1 (Pleckstrin homology domain-containing family G member 1) up-regulates the activity of CDC42 as a guanine nucleotide exchange factor.
  Evidence (PMID 32203420; Homo sapiens, HEK-293 cell): We therefore developed a screening-compatible live-cell imaging assay, using FRET-based biosensors for the prototype GTPases RHOA, RAC1 and CDC4215,19,20 (Extended Data Fig. 2 and Supplementary Note 1) We found catalytic activities for 45/75 RhoGEFs and 48/63 RhoGAPs  Our data thus not only reveal extensive promiscuity among regulators, but also that the inactivating RhoGAPs are less selective than the activating RhoGEFs (p-value=0.02)(Supplementary Table 2).
- PLEKHG3 (Pleckstrin homology domain-containing family G member 3) up-regulates the activity of CDC42 as a guanine nucleotide exchange factor.
  Evidence (PMID 32203420; Homo sapiens, HEK-293 cell): We therefore developed a screening-compatible live-cell imaging assay, using FRET-based biosensors for the prototype GTPases RHOA, RAC1 and CDC4215,19,20 (Extended Data Fig. 2 and Supplementary Note 1) We found catalytic activities for 45/75 RhoGEFs and 48/63 RhoGAPs  Our data thus not only reveal extensive promiscuity among regulators, but also that the inactivating RhoGAPs are less selective than the activating RhoGEFs (p-value=0.02)(Supplementary Table 2).
- PLEKHG4 (Puratrophin-1) up-regulates the activity of CDC42 as a guanine nucleotide exchange factor.
  Evidence (PMID 32203420; Homo sapiens, HEK-293 cell): We therefore developed a screening-compatible live-cell imaging assay, using FRET-based biosensors for the prototype GTPases RHOA, RAC1 and CDC4215,19,20 (Extended Data Fig. 2 and Supplementary Note 1) We found catalytic activities for 45/75 RhoGEFs and 48/63 RhoGAPs  Our data thus not only reveal extensive promiscuity among regulators, but also that the inactivating RhoGAPs are less selective than the activating RhoGEFs (p-value=0.02)(Supplementary Table 2).
- PLEKHG4B (Pleckstrin homology domain-containing family G member 4B) up-regulates the activity of CDC42 as a guanine nucleotide exchange factor.
  Evidence (PMID 32203420; Homo sapiens, HEK-293 cell): We therefore developed a screening-compatible live-cell imaging assay, using FRET-based biosensors for the prototype GTPases RHOA, RAC1 and CDC4215,19,20 (Extended Data Fig. 2 and Supplementary Note 1) We found catalytic activities for 45/75 RhoGEFs and 48/63 RhoGAPs  Our data thus not only reveal extensive promiscuity among regulators, but also that the inactivating RhoGAPs are less selective than the activating RhoGEFs (p-value=0.02)(Supplementary Table 2).
- PREX2 (Phosphatidylinositol 3,4,5-trisphosphate-dependent Rac exchanger 2 protein) up-regulates the activity of CDC42 as a guanine nucleotide exchange factor.
  Evidence (PMID 32203420; Homo sapiens, HEK-293 cell): We therefore developed a screening-compatible live-cell imaging assay, using FRET-based biosensors for the prototype GTPases RHOA, RAC1 and CDC4215,19,20 (Extended Data Fig. 2 and Supplementary Note 1) We found catalytic activities for 45/75 RhoGEFs and 48/63 RhoGAPs  Our data thus not only reveal extensive promiscuity among regulators, but also that the inactivating RhoGAPs are less selective than the activating RhoGEFs (p-value=0.02)(Supplementary Table 2).
- RASGRF2 (Ras-specific guanine nucleotide-releasing factor 2) up-regulates the activity of CDC42 as a guanine nucleotide exchange factor.
  Evidence (PMID 32203420; Homo sapiens, HEK-293 cell): We therefore developed a screening-compatible live-cell imaging assay, using FRET-based biosensors for the prototype GTPases RHOA, RAC1 and CDC4215,19,20 (Extended Data Fig. 2 and Supplementary Note 1) We found catalytic activities for 45/75 RhoGEFs and 48/63 RhoGAPs  Our data thus not only reveal extensive promiscuity among regulators, but also that the inactivating RhoGAPs are less selective than the activating RhoGEFs (p-value=0.02)(Supplementary Table 2).
- SPATA13 (Spermatogenesis-associated protein 13) up-regulates the activity of CDC42 as a guanine nucleotide exchange factor.
  Evidence (PMID 32203420; Homo sapiens, HEK-293 cell): We therefore developed a screening-compatible live-cell imaging assay, using FRET-based biosensors for the prototype GTPases RHOA, RAC1 and CDC4215,19,20 (Extended Data Fig. 2 and Supplementary Note 1) We found catalytic activities for 45/75 RhoGEFs and 48/63 RhoGAPs  Our data thus not only reveal extensive promiscuity among regulators, but also that the inactivating RhoGAPs are less selective than the activating RhoGEFs (p-value=0.02)(Supplementary Table 2).
- SRC (Proto-oncogene tyrosine-protein kinase Src) up-regulates CDC42 by phosphorylation at Tyr64 (DTAGQEDyDRLRPLS).
  Evidence (PMID 14506284; Homo sapiens): Epidermal growth factor-dependent regulation of cdc42 is mediated by the src tyrosine kinaseegf signaling through src appears to have dual regulatory effects on cdc42: 1). it leads to the activation of cdc42 as mediated by the vav2 guanine nucleotide exchange factor, and 2). it results in the phosphorylation of cdc42, which stimulates the binding of rhogdi, perhaps to direct the movement of cdc42 to a specific cellular site to trigger a signaling response, because cdc42-rhogdi interactions are essential for cdc42-induced cellular transformation.
- IQGAP1 (Ras GTPase-activating-like protein IQGAP1) down-regulates the activity of CDC42 by binding.
  Evidence (PMID 15695813): Although the name implies that it functions as a GTPase-activating protein, IQGAP1 actually stabilizes Cdc42 and Rac1 in the active, GTP-bound form (5, 8, 17). Thus, IQGAP1 acts as an "anti-GTPase-activating protein" for Cdc42 and Rac1, with marked effects on the cytoskeleton.
- ARAP1 (Arf-GAP with Rho-GAP domain, ANK repeat and PH domain-containing protein 1) down-regulates the activity of CDC42 as a GTPase-activating protein.
  Evidence (PMID 32203420; Homo sapiens, HEK-293 cell): We therefore developed a screening-compatible live-cell imaging assay, using FRET-based biosensors for the prototype GTPases RHOA, RAC1 and CDC4215,19,20 (Extended Data Fig. 2 and Supplementary Note 1) We found catalytic activities for 45/75 RhoGEFs and 48/63 RhoGAPs  Our data thus not only reveal extensive promiscuity among regulators, but also that the inactivating RhoGAPs are less selective than the activating RhoGEFs (p-value=0.02)(Supplementary Table 2).
- ARAP2 (Arf-GAP with Rho-GAP domain, ANK repeat and PH domain-containing protein 2) down-regulates the activity of CDC42 as a GTPase-activating protein.
  Evidence (PMID 32203420; Homo sapiens, HEK-293 cell): We therefore developed a screening-compatible live-cell imaging assay, using FRET-based biosensors for the prototype GTPases RHOA, RAC1 and CDC4215,19,20 (Extended Data Fig. 2 and Supplementary Note 1) We found catalytic activities for 45/75 RhoGEFs and 48/63 RhoGAPs  Our data thus not only reveal extensive promiscuity among regulators, but also that the inactivating RhoGAPs are less selective than the activating RhoGEFs (p-value=0.02)(Supplementary Table 2).
- ARAP3 (Arf-GAP with Rho-GAP domain, ANK repeat and PH domain-containing protein 3) down-regulates the activity of CDC42 as a GTPase-activating protein.
  Evidence (PMID 32203420; Homo sapiens, HEK-293 cell): We therefore developed a screening-compatible live-cell imaging assay, using FRET-based biosensors for the prototype GTPases RHOA, RAC1 and CDC4215,19,20 (Extended Data Fig. 2 and Supplementary Note 1) We found catalytic activities for 45/75 RhoGEFs and 48/63 RhoGAPs  Our data thus not only reveal extensive promiscuity among regulators, but also that the inactivating RhoGAPs are less selective than the activating RhoGEFs (p-value=0.02)(Supplementary Table 2).
- ARHGAP1 (Rho GTPase-activating protein 1) down-regulates the activity of CDC42 as a GTPase-activating protein.
  Evidence (PMID 32203420; Homo sapiens, HEK-293 cell): We therefore developed a screening-compatible live-cell imaging assay, using FRET-based biosensors for the prototype GTPases RHOA, RAC1 and CDC4215,19,20 (Extended Data Fig. 2 and Supplementary Note 1) We found catalytic activities for 45/75 RhoGEFs and 48/63 RhoGAPs  Our data thus not only reveal extensive promiscuity among regulators, but also that the inactivating RhoGAPs are less selective than the activating RhoGEFs (p-value=0.02)(Supplementary Table 2).
- ARHGAP11B (Inactive Rho GTPase-activating protein 11B) down-regulates the activity of CDC42 as a GTPase-activating protein.
  Evidence (PMID 32203420; Homo sapiens, HEK-293 cell): We therefore developed a screening-compatible live-cell imaging assay, using FRET-based biosensors for the prototype GTPases RHOA, RAC1 and CDC4215,19,20 (Extended Data Fig. 2 and Supplementary Note 1) We found catalytic activities for 45/75 RhoGEFs and 48/63 RhoGAPs  Our data thus not only reveal extensive promiscuity among regulators, but also that the inactivating RhoGAPs are less selective than the activating RhoGEFs (p-value=0.02)(Supplementary Table 2).
- ARHGAP20 (Rho GTPase-activating protein 20) down-regulates the activity of CDC42 as a GTPase-activating protein.
  Evidence (PMID 32203420; Homo sapiens, HEK-293 cell): We therefore developed a screening-compatible live-cell imaging assay, using FRET-based biosensors for the prototype GTPases RHOA, RAC1 and CDC4215,19,20 (Extended Data Fig. 2 and Supplementary Note 1) We found catalytic activities for 45/75 RhoGEFs and 48/63 RhoGAPs  Our data thus not only reveal extensive promiscuity among regulators, but also that the inactivating RhoGAPs are less selective than the activating RhoGEFs (p-value=0.02)(Supplementary Table 2).
- ARHGAP22 (Rho GTPase-activating protein 22) down-regulates the activity of CDC42 as a GTPase-activating protein.
  Evidence (PMID 32203420; Homo sapiens, HEK-293 cell): We therefore developed a screening-compatible live-cell imaging assay, using FRET-based biosensors for the prototype GTPases RHOA, RAC1 and CDC4215,19,20 (Extended Data Fig. 2 and Supplementary Note 1) We found catalytic activities for 45/75 RhoGEFs and 48/63 RhoGAPs  Our data thus not only reveal extensive promiscuity among regulators, but also that the inactivating RhoGAPs are less selective than the activating RhoGEFs (p-value=0.02)(Supplementary Table 2).
- ARHGAP30 (Rho GTPase-activating protein 30) down-regulates the activity of CDC42 as a GTPase-activating protein.
  Evidence (PMID 32203420; Homo sapiens, HEK-293 cell): We therefore developed a screening-compatible live-cell imaging assay, using FRET-based biosensors for the prototype GTPases RHOA, RAC1 and CDC4215,19,20 (Extended Data Fig. 2 and Supplementary Note 1) We found catalytic activities for 45/75 RhoGEFs and 48/63 RhoGAPs  Our data thus not only reveal extensive promiscuity among regulators, but also that the inactivating RhoGAPs are less selective than the activating RhoGEFs (p-value=0.02)(Supplementary Table 2).
- ARHGAP31 (Rho GTPase-activating protein 31) down-regulates the activity of CDC42 as a GTPase-activating protein.
  Evidence (PMID 32203420; Homo sapiens, HEK-293 cell): We therefore developed a screening-compatible live-cell imaging assay, using FRET-based biosensors for the prototype GTPases RHOA, RAC1 and CDC4215,19,20 (Extended Data Fig. 2 and Supplementary Note 1) We found catalytic activities for 45/75 RhoGEFs and 48/63 RhoGAPs  Our data thus not only reveal extensive promiscuity among regulators, but also that the inactivating RhoGAPs are less selective than the activating RhoGEFs (p-value=0.02)(Supplementary Table 2).
- ARHGAP39 (Rho GTPase-activating protein 39) down-regulates the activity of CDC42 as a GTPase-activating protein.
  Evidence (PMID 32203420; Homo sapiens, HEK-293 cell): We therefore developed a screening-compatible live-cell imaging assay, using FRET-based biosensors for the prototype GTPases RHOA, RAC1 and CDC4215,19,20 (Extended Data Fig. 2 and Supplementary Note 1) We found catalytic activities for 45/75 RhoGEFs and 48/63 RhoGAPs  Our data thus not only reveal extensive promiscuity among regulators, but also that the inactivating RhoGAPs are less selective than the activating RhoGEFs (p-value=0.02)(Supplementary Table 2).
- ARHGAP40 (Rho GTPase-activating protein 40) down-regulates the activity of CDC42 as a GTPase-activating protein.
  Evidence (PMID 32203420; Homo sapiens, HEK-293 cell): We therefore developed a screening-compatible live-cell imaging assay, using FRET-based biosensors for the prototype GTPases RHOA, RAC1 and CDC4215,19,20 (Extended Data Fig. 2 and Supplementary Note 1) We found catalytic activities for 45/75 RhoGEFs and 48/63 RhoGAPs  Our data thus not only reveal extensive promiscuity among regulators, but also that the inactivating RhoGAPs are less selective than the activating RhoGEFs (p-value=0.02)(Supplementary Table 2).
- FAM13B (Protein FAM13B) down-regulates the activity of CDC42 as a GTPase-activating protein.
  Evidence (PMID 32203420; Homo sapiens, HEK-293 cell): We therefore developed a screening-compatible live-cell imaging assay, using FRET-based biosensors for the prototype GTPases RHOA, RAC1 and CDC4215,19,20 (Extended Data Fig. 2 and Supplementary Note 1) We found catalytic activities for 45/75 RhoGEFs and 48/63 RhoGAPs  Our data thus not only reveal extensive promiscuity among regulators, but also that the inactivating RhoGAPs are less selective than the activating RhoGEFs (p-value=0.02)(Supplementary Table 2).
- GMIP (GEM-interacting protein) down-regulates the activity of CDC42 as a GTPase-activating protein.
  Evidence (PMID 32203420; Homo sapiens, HEK-293 cell): We therefore developed a screening-compatible live-cell imaging assay, using FRET-based biosensors for the prototype GTPases RHOA, RAC1 and CDC4215,19,20 (Extended Data Fig. 2 and Supplementary Note 1) We found catalytic activities for 45/75 RhoGEFs and 48/63 RhoGAPs  Our data thus not only reveal extensive promiscuity among regulators, but also that the inactivating RhoGAPs are less selective than the activating RhoGEFs (p-value=0.02)(Supplementary Table 2).
- MYO9B (Unconventional myosin-IXb) down-regulates the activity of CDC42 as a GTPase-activating protein.
  Evidence (PMID 32203420; Homo sapiens, HEK-293 cell): We therefore developed a screening-compatible live-cell imaging assay, using FRET-based biosensors for the prototype GTPases RHOA, RAC1 and CDC4215,19,20 (Extended Data Fig. 2 and Supplementary Note 1) We found catalytic activities for 45/75 RhoGEFs and 48/63 RhoGAPs  Our data thus not only reveal extensive promiscuity among regulators, but also that the inactivating RhoGAPs are less selective than the activating RhoGEFs (p-value=0.02)(Supplementary Table 2).
- SRGAP2 (SLIT-ROBO Rho GTPase-activating protein 2) down-regulates the activity of CDC42 as a GTPase-activating protein.
  Evidence (PMID 32203420; Homo sapiens, HEK-293 cell): We therefore developed a screening-compatible live-cell imaging assay, using FRET-based biosensors for the prototype GTPases RHOA, RAC1 and CDC4215,19,20 (Extended Data Fig. 2 and Supplementary Note 1) We found catalytic activities for 45/75 RhoGEFs and 48/63 RhoGAPs  Our data thus not only reveal extensive promiscuity among regulators, but also that the inactivating RhoGAPs are less selective than the activating RhoGEFs (p-value=0.02)(Supplementary Table 2).
- STARD8 (StAR-related lipid transfer protein 8) down-regulates the activity of CDC42 as a GTPase-activating protein.
  Evidence (PMID 32203420; Homo sapiens, HEK-293 cell): We therefore developed a screening-compatible live-cell imaging assay, using FRET-based biosensors for the prototype GTPases RHOA, RAC1 and CDC4215,19,20 (Extended Data Fig. 2 and Supplementary Note 1) We found catalytic activities for 45/75 RhoGEFs and 48/63 RhoGAPs  Our data thus not only reveal extensive promiscuity among regulators, but also that the inactivating RhoGAPs are less selective than the activating RhoGEFs (p-value=0.02)(Supplementary Table 2).
- XIAP (E3 ubiquitin-protein ligase XIAP) down-regulates the quantity of CDC42 by ubiquitination.
  Evidence (PMID 28661476; Homo sapiens): As XIAP can directly ubiquitinate Cdc42, we tested if the RING domain of XIAP is required for modulating the protein levels of Cdc42 in vivo . We then investigated the molecular mechanisms behind XIAP mediated Cdc42 degradation.